4-(4-fluorophenyl)sulfonyl-5-methylthio-2-phenyloxazole
Mus musculus, Comparative Toxicogenomics Database, MeSH C000629302

Interactions in context:
- 4-(4-fluorophenyl)sulfonyl-5-methylthio-2-phenyloxazole affects the reaction [LEP protein affects the expression of ADGRE1 mRNA] (PMID 29650965)
- 4-(4-fluorophenyl)sulfonyl-5-methylthio-2-phenyloxazole analog inhibits the reaction [Dietary Fats results in decreased expression of ADIPOQ protein] (PMID 29650965)
- [4-(4-fluorophenyl)sulfonyl-5-methylthio-2-phenyloxazole analog co-treated with Dietary Fats] results in increased expression of ANGPTL4 mRNA (PMID 29650965)
- 4-(4-fluorophenyl)sulfonyl-5-methylthio-2-phenyloxazole affects the reaction [LEP protein affects the expression of ATP6V0E1 mRNA] (PMID 29650965)
- 4-(4-fluorophenyl)sulfonyl-5-methylthio-2-phenyloxazole affects the reaction [LEP protein affects the cleavage of CASP1 protein] (PMID 29650965)
- [4-(4-fluorophenyl)sulfonyl-5-methylthio-2-phenyloxazole analog co-treated with Dietary Fats] results in increased expression of CEBPA mRNA (PMID 29650965)
- [4-(4-fluorophenyl)sulfonyl-5-methylthio-2-phenyloxazole analog co-treated with Dietary Fats] results in increased expression of CEBPB mRNA (PMID 29650965)
- 4-(4-fluorophenyl)sulfonyl-5-methylthio-2-phenyloxazole affects the reaction [LEP protein affects the expression of CLCN7 mRNA] (PMID 29650965)
- 4-(4-fluorophenyl)sulfonyl-5-methylthio-2-phenyloxazole analog inhibits the reaction [Dietary Fats results in decreased expression of COX1 mRNA] (PMID 29650965)
- 4-(4-fluorophenyl)sulfonyl-5-methylthio-2-phenyloxazole analog inhibits the reaction [Dietary Fats results in decreased expression of COX4I1 mRNA] (PMID 29650965)
- 4-(4-fluorophenyl)sulfonyl-5-methylthio-2-phenyloxazole analog inhibits the reaction [Dietary Fats results in decreased expression of CTSA mRNA] (PMID 29650965)
- 4-(4-fluorophenyl)sulfonyl-5-methylthio-2-phenyloxazole analog inhibits the reaction [Dietary Fats results in decreased expression of CTSD mRNA] (PMID 29650965)
- 4-(4-fluorophenyl)sulfonyl-5-methylthio-2-phenyloxazole analog inhibits the reaction [Dietary Fats results in decreased expression of DIO2 mRNA] (PMID 29650965)
- 4-(4-fluorophenyl)sulfonyl-5-methylthio-2-phenyloxazole analog inhibits the reaction [Dietary Fats results in increased expression of DNM1L mRNA] (PMID 29650965)
- 4-(4-fluorophenyl)sulfonyl-5-methylthio-2-phenyloxazole analog inhibits the reaction [Dietary Fats results in increased expression of FBP1 mRNA] (PMID 29650965)
- 4-(4-fluorophenyl)sulfonyl-5-methylthio-2-phenyloxazole analog inhibits the reaction [Dietary Fats results in increased expression of G6PC1 mRNA] (PMID 29650965)
- 4-(4-fluorophenyl)sulfonyl-5-methylthio-2-phenyloxazole affects the reaction [LEP protein affects the cleavage of IL1B protein] (PMID 29650965)
- 4-(4-fluorophenyl)sulfonyl-5-methylthio-2-phenyloxazole affects the reaction [LEP protein affects the expression of IL1B mRNA] (PMID 29650965)
- 4-(4-fluorophenyl)sulfonyl-5-methylthio-2-phenyloxazole analog inhibits the reaction [Lipopolysaccharides results in increased expression of IL1B mRNA] (PMID 29650965)
- 4-(4-fluorophenyl)sulfonyl-5-methylthio-2-phenyloxazole analog inhibits the reaction [[Palmitic Acid co-treated with Lipopolysaccharides] results in increased secretion of IL1B protein] (PMID 29650965)
- 4-(4-fluorophenyl)sulfonyl-5-methylthio-2-phenyloxazole inhibits the reaction [Lipopolysaccharides results in increased expression of IL1B mRNA] (PMID 29650965)
- 4-(4-fluorophenyl)sulfonyl-5-methylthio-2-phenyloxazole inhibits the reaction [[Palmitic Acid co-treated with Lipopolysaccharides] results in increased expression of and results in increased cleavage of IL1B protein] (PMID 29650965)
- 4-(4-fluorophenyl)sulfonyl-5-methylthio-2-phenyloxazole inhibits the reaction [[Palmitic Acid co-treated with Lipopolysaccharides] results in increased secretion of IL1B protein] (PMID 29650965)
- 4-(4-fluorophenyl)sulfonyl-5-methylthio-2-phenyloxazole affects the reaction [LEP protein affects the expression of IL6 mRNA] (PMID 29650965)
- 4-(4-fluorophenyl)sulfonyl-5-methylthio-2-phenyloxazole analog inhibits the reaction [Lipopolysaccharides results in increased expression of IL6 mRNA] (PMID 29650965)
- 4-(4-fluorophenyl)sulfonyl-5-methylthio-2-phenyloxazole inhibits the reaction [Lipopolysaccharides results in increased expression of IL6 mRNA] (PMID 29650965)
- 4-(4-fluorophenyl)sulfonyl-5-methylthio-2-phenyloxazole analog inhibits the reaction [Dietary Fats results in increased expression of INS1 protein] (PMID 29650965)
- 4-(4-fluorophenyl)sulfonyl-5-methylthio-2-phenyloxazole analog inhibits the reaction [Dietary Fats results in increased expression of INS2 protein] (PMID 29650965)
- 4-(4-fluorophenyl)sulfonyl-5-methylthio-2-phenyloxazole affects the reaction [LEP protein affects the expression of TFEB mRNA] (PMID 29650965)
- 4-(4-fluorophenyl)sulfonyl-5-methylthio-2-phenyloxazole affects the reaction [LEP protein affects the expression of TNF mRNA] (PMID 29650965)
- 4-(4-fluorophenyl)sulfonyl-5-methylthio-2-phenyloxazole affects the reaction [LEP protein affects the expression of UVRAG mRNA] (PMID 29650965)
- 4-(4-fluorophenyl)sulfonyl-5-methylthio-2-phenyloxazole analog inhibits the reaction [Dietary Fats results in increased expression of LEP protein] (PMID 29650965)
- [4-(4-fluorophenyl)sulfonyl-5-methylthio-2-phenyloxazole analog co-treated with Dietary Fats] results in increased expression of MAP1LC3B mRNA (PMID 29650965)
- [4-(4-fluorophenyl)sulfonyl-5-methylthio-2-phenyloxazole analog co-treated with Dietary Fats] results in increased expression of MFN1 mRNA (PMID 29650965)
- 4-(4-fluorophenyl)sulfonyl-5-methylthio-2-phenyloxazole analog inhibits the reaction [Dietary Fats results in decreased expression of MFN2 mRNA] (PMID 29650965)
- 4-(4-fluorophenyl)sulfonyl-5-methylthio-2-phenyloxazole analog inhibits the reaction [Lipopolysaccharides results in increased phosphorylation of NFKBIA protein] (PMID 29650965)
- 4-(4-fluorophenyl)sulfonyl-5-methylthio-2-phenyloxazole inhibits the reaction [Lipopolysaccharides results in increased phosphorylation of NFKBIA protein] (PMID 29650965)
- 4-(4-fluorophenyl)sulfonyl-5-methylthio-2-phenyloxazole analog inhibits the reaction [Dietary Fats results in decreased expression of NRF1 mRNA] (PMID 29650965)
- 4-(4-fluorophenyl)sulfonyl-5-methylthio-2-phenyloxazole analog inhibits the reaction [Dietary Fats results in increased expression of PCK1 mRNA] (PMID 29650965)
- 4-(4-fluorophenyl)sulfonyl-5-methylthio-2-phenyloxazole analog inhibits the reaction [Dietary Fats results in decreased expression of PPARGC1A mRNA] (PMID 29650965)
- 4-(4-fluorophenyl)sulfonyl-5-methylthio-2-phenyloxazole analog inhibits the reaction [Lipopolysaccharides results in increased phosphorylation of RELA protein] (PMID 29650965)
- 4-(4-fluorophenyl)sulfonyl-5-methylthio-2-phenyloxazole inhibits the reaction [Lipopolysaccharides results in increased phosphorylation of RELA protein] (PMID 29650965)
- [4-(4-fluorophenyl)sulfonyl-5-methylthio-2-phenyloxazole analog co-treated with Dietary Fats] results in increased expression of TFAM mRNA (PMID 29650965)
- 4-(4-fluorophenyl)sulfonyl-5-methylthio-2-phenyloxazole analog affects the reaction [Dietary Fats affects the expression of TFEB mRNA] (PMID 29650965)
- 4-(4-fluorophenyl)sulfonyl-5-methylthio-2-phenyloxazole analog inhibits the reaction [Dietary Fats results in increased phosphorylation of TFEB protein] (PMID 29650965)
- 4-(4-fluorophenyl)sulfonyl-5-methylthio-2-phenyloxazole analog inhibits the reaction [Lipopolysaccharides results in increased expression of TNF mRNA] (PMID 29650965)
- 4-(4-fluorophenyl)sulfonyl-5-methylthio-2-phenyloxazole inhibits the reaction [Lipopolysaccharides results in increased expression of TNF mRNA] (PMID 29650965)

Effects on cell and tissue processes:
- 4-(4-fluorophenyl)sulfonyl-5-methylthio-2-phenyloxazole analog inhibits the reaction [[Dietary Fats affects autophagy] which results in decreased autolysosome], in Epididymis, Adipose Tissue, White (PMID 29650965)
- 4-(4-fluorophenyl)sulfonyl-5-methylthio-2-phenyloxazole analog inhibits the reaction [[Palmitic Acid co-treated with Lipopolysaccharides] affects cellular respiration], in Macrophages, Cells, Cultured, Mitochondria (PMID 29650965)
- 4-(4-fluorophenyl)sulfonyl-5-methylthio-2-phenyloxazole inhibits the reaction [[Palmitic Acid co-treated with Lipopolysaccharides] affects cellular respiration], in Macrophages, Cells, Cultured, Mitochondria (PMID 29650965)
- 4-(4-fluorophenyl)sulfonyl-5-methylthio-2-phenyloxazole analog inhibits the reaction [[[Palmitic Acid co-treated with Lipopolysaccharides] affects reactive oxygen species metabolic process] which results in increased abundance of Reactive Oxygen Species], in Macrophages, Cells, Cultured, Mitochondria (PMID 29650965)
- 4-(4-fluorophenyl)sulfonyl-5-methylthio-2-phenyloxazole inhibits the reaction [[[Palmitic Acid co-treated with Lipopolysaccharides] affects reactive oxygen species metabolic process] which results in increased abundance of Reactive Oxygen Species], in Macrophages, Cells, Cultured, Mitochondria (PMID 29650965)
- 4-(4-fluorophenyl)sulfonyl-5-methylthio-2-phenyloxazole analog inhibits the reaction [[Palmitic Acid co-treated with Lipopolysaccharides] affects regulation of mitochondrial membrane potential], in Macrophages, Cells, Cultured, Mitochondria (PMID 29650965)
- 4-(4-fluorophenyl)sulfonyl-5-methylthio-2-phenyloxazole inhibits the reaction [[Palmitic Acid co-treated with Lipopolysaccharides] affects regulation of mitochondrial membrane potential], in Macrophages, Cells, Cultured, Mitochondria (PMID 29650965)
- 4-(4-fluorophenyl)sulfonyl-5-methylthio-2-phenyloxazole affects the reaction [[LEP protein affects triglyceride metabolic process] which affects the abundance of Triglycerides], in Liver (PMID 29650965)
